PTGES3
Organism: Homo sapiens
Protein name: Prostaglandin E synthase 3

Receptors in cell-cell communication lists:
PTGER1 (Prostaglandin E2 receptor EP1 subtype): listed by OmniPath ligrecextra, Pavlicev 2017; PMID 34949672, 21508345
PTGER2 (Prostaglandin E2 receptor EP2 subtype): listed by OmniPath ligrecextra, Pavlicev 2017; PMID 34949672, 21508345
PTGER3 (Prostaglandin E2 receptor EP3 subtype): listed by OmniPath ligrecextra, Pavlicev 2017; PMID 34949672, 21508345
PTGER4 (Prostaglandin E2 receptor EP4 subtype): listed by OmniPath ligrecextra, Pavlicev 2017; PMID 34949672, 21508345
PTGDR (Prostaglandin D2 receptor): listed by Pavlicev 2017
PTGDR2 (Prostaglandin D2 receptor 2): listed by Pavlicev 2017
PTGFR (Prostaglandin F2-alpha receptor): listed by Pavlicev 2017
PTGIR (Prostacyclin receptor): listed by Pavlicev 2017